Receptor: Smad3
Organism: Mus musculus
Protein name: SMAD family member 3

Ligands in cell-cell communication lists:
Cfc1 (Cryptic protein): listed by LIANA mouse consensus, OmniPath ligrecextra; PMID 32196115
Gdf1 (Embryonic growth/differentiation factor 1): listed by LIANA mouse consensus, OmniPath ligrecextra; PMID 32196115
Inhba (Inhibin beta A chain): listed by LIANA mouse consensus, OmniPath ligrecextra; PMID 32196115
Inhbb (Inhibin beta B chain): listed by LIANA mouse consensus, OmniPath ligrecextra; PMID 32196115
Mtmr4 (Phosphatidylinositol-3,5-bisphosphate 3-phosphatase MTMR4): listed by LIANA mouse consensus, OmniPath ligrecextra; stimulation; PMID 20061380, 20704570, 23331499
Nodal (Nodal): listed by LIANA mouse consensus, OmniPath ligrecextra; PMID 32196115, 19688838, 21557273
Tgfb1 (Transforming growth factor beta-1 proprotein): listed by LIANA mouse consensus, OmniPath ligrecextra; stimulation; PMID 21557273, 24899689, 26297431, 32196115, 28756206, 24075003, 24485922
Cripto (Teratocarcinoma-derived growth factor): listed by OmniPath ligrecextra; PMID 32196115
Rps27a (Ubiquitin-ribosomal protein eS31 fusion protein): listed by OmniPath ligrecextra
Tdgf1: listed by LIANA mouse consensus
Uba52 (Ubiquitin-ribosomal protein eL40 fusion protein): listed by OmniPath ligrecextra
Ubb (Polyubiquitin-B): listed by OmniPath ligrecextra
Ubc (Polyubiquitin-C): listed by OmniPath ligrecextra